MNXR145709: mshfaldox hydrolysis (Mtb)

Reaction: formate + mycothiol (reduced) = Mycothiol conjugated aldehyde + H2O
Not balanced or not checked.

The same reaction in each source database:
- ModelSEED rxn10803 (mshfaldox hydrolysis (Mtb); MSHOXH): H2O + mycothiol conjugated aldehyde = Formate + H+ + mycothiol (reduced)
